CHOP Regulates Endoplasmic Reticulum Stress-Mediated Hepatoxicity Induced by Monocrotaline
CHOP Regulates Endoplasmic Reticulum Stress-Mediated Hepatoxicity Induced by Monocrotaline. Yazhou Guo, et al. Front Pharmacol. 2021;12:685895. PMC8181757, F6

The signaling pathway involved in MCT-induced apoptosis in primary rat hepatocytes.

Possible Homo sapiens genes, matched automatically to the figure's text: INS, EIF2A, ATF4, ATF6
Possible Mus musculus genes, matched automatically to the figure's text: oh, Eif2a, Atf4, Atf6
